Reaction: H2O2 + DL-Adrenaline <-> 2 H2O + Oxidized donor (SABIO-RK)
MetaNetX Reaction: MNXR133404

Armoracia rusticana: peroxidase (EC 1.11.1.7), PRXC1B (P15232), PRXC1C (P15233). Source: Stereospecificity of horseradish peroxidase (PMID 15653431).
  DL-Adrenaline + H2O2 => H2O + Oxidized donor